Curated chemical-gene interactions, Comparative Toxicogenomics Database
Organism: Homo sapiens

Interactions in context:
- TYMS gene polymorphism affects the susceptibility to the compound (PMID 18498133)

Compound: FuMi protocol (MeSH C074694)
